taspase 1
Class: enzyme
Family: T2: Glycosylasparaginase precursor
Genes: human TASP1; mouse Tasp1; rat Tasp1

Ligands:
- yzm18 (inhibitor, inhibition; pIC50 4.5; human; PMID 19631530)